A drug

Properties:
- Formula: C12H16N2
- Exact mass: 188.1313
- Mol weight: 188.27

Efficacy:
- Antidepressant, Serotonin receptor agonist

Targets:
- HTR2A

Name of this drug: Dimethyltryptamine (USAN/INN)
KEGG drug D13141

Classification:
- Target-based classification of drugs > G Protein-coupled receptors > Rhodopsin family > Serotonin > HTR2A
- Narcotics and psychotropics in Japan [br08308.html] > Narcotics by Cabinet Order Article 1 (163 substances)

Comment:
- Same as: C08302

Cross-references:
- CAS: 61-50-7
- PubChem: 517706580
